Caption: The TGF‐β/Smad pathway in the process of DCU healing. TGF‐β molecules bind to their phosphorylated homologous receptors and activate the Smad receptor protein. The Smad anchor for receptor activation (SARA) is known as Smad cofactor that binds to Smad2/3, under the action of kinases to promote SARA and Smad2/3 compound phosphorylation, later releasing phosphorylated Smad2/3 molecules and TGFβ molecules, Next, phosphorylated smad2/3 combines with Smad4 and enters the nucleus. There, Smad4 acts on the miR‐31 gene and releases single‐stranded miR‐31 under the action of pri‐miR‐31. miR‐31 then inhibits the EMP‐1 protein or regulates TGF‐β molecules to promote keratinocyte proliferation and migration. miRNAs and mRNA can directly regulate the expression of TGF‐β molecules, promote the migration of keratinocytes and fibroblasts to the epidermis, and accelerate the formation of skin and scarring
Paper: Exploring microRNAs in diabetic chronic cutaneous ulcers: Regulatory mechanisms and therapeutic potential. Xuqiang Nie, et al. Br J Pharmacol. 2020 Sep;177(18):4077-4095. PMC7443474, F4
Pathway figure: Exploring microRNAs in diabetic chronic cutaneous ulcers: Regulatory mechanisms and therapeutic potential
